8-methyldichlorodiaporthin biosynthetic gene cluster (FunBGCs FBGC00563)

Organism: Aspergillus oryzae RIB40
Core enzymes: NR-PKS

Genes, in cluster order
- diaA (AO090701000530; XP_001823362.1; 1891 aa, -): polyketide synthase DiaA
- diaB (AO090701000529; XP_001823361.1; 351 aa, -): metallo-beta-lactamase-like thioesterase DiaB
- aoiQ (AO090701000528; XP_023092177.1; 1013 aa, +): FAD-dependent halogenase/methyltransferase AoiQ
- AO090701000527 (XP_023092176.1; 514 aa, -): glucose-methanol-choline family oxidoreductase AO090701000527
- diaC (AO090701000526; XP_023092175.1; 310 aa, +): short-chain dehydrogenase/reductase DiaC
- diaD (AO090701000525; XP_023092174.1; 486 aa, -): FAD-linked oxidoreductase DiaD

References: PMID 33957045, doi:10.1021/jacs.1c02868